Curated chemical-gene interactions, Comparative Toxicogenomics Database
Organism: Rattus norvegicus

Interactions in context:
- [COL2A1 protein co-treated with Freund's Adjuvant] results in decreased abundance of the compound (PMID 24709313)

Effects on cell and tissue processes:
- Plant Extracts inhibits the reaction [[Sodium Fluoride affects metabolic process] which results in decreased abundance of the compound], in Serum (PMID 34089294)
- [Sodium Fluoride affects metabolic process] which results in decreased abundance of the compound, in Serum (PMID 34089294)
- [Soot affects regulation of metabolic process] which results in increased abundance of the compound, in Serum (PMID 31437482)

Compound: 1-palmitoyl-2-lysophosphatidylcholine (MeSH C089215)
